Organisms with evidence: Desulfitobacterium hafniense Y51, Dehalobacter restrictus, Dehalococcoides mccartyi, Dehalococcoides mccartyi VS
Source: MetaCyc
The source copy stores no step order; order and directions below are inferred from shared metabolites.

Reaction steps:
1. a reduced unknown electron carrier + tetrachloroethene => an oxidized unknown electron carrier + chloride + trichloroethene + H+ (EC 1.21.99.5)
   enzyme: tetrachloroethene-reductive dehalogenase [Desulfitobacterium hafniense], encoded by pceA (DSY2839); inhibited by 1-iodopropane, sulfite (irreversible); located in envelope
   enzyme: tetrachloroethene-reductive dehalogenase, gene not recorded; cofactors: Co2+; inhibited by iodoethane (irreversible)
   enzyme: tetrachloroethene reductive dehalogenase, gene not recorded (protein tetrachloroethene reductive dehalogenase subunit); cofactors: a corrinoid, an iron-sulfur cluster; inhibited by 1-iodopropane (irreversible)
   enzyme: tetrachloroethene-reductive dehalogenase, gene not recorded; cofactors: adenosylcobalamin, an iron-sulfur cluster; activated by 1-iodopropane; inhibited by nitrous oxide (competitive)
   enzyme: tetrachloroethene reductive dehalogenase [Dehalobacter restrictus], encoded by pceA; located in plasma membrane (sensu Gram-positive Bacteria)
   enzyme: tetrachloroethene reductive dehalogenase, encoded by pceC
2. trichloroethene + a reduced unknown electron carrier => cis-1,2-dichloroethene + chloride + an oxidized unknown electron carrier + H+ (EC 1.21.99.M1, 1.21.99.5)
   enzyme: trichloroethene reductive dehalogenase, gene not recorded (protein tetrachloroethene reductive dehalogenase subunit)
   enzyme: dichloroethene-reductive dehalogenase [Desulfitobacterium hafniense], encoded by pceA (DSY2839); located in envelope
   enzyme: trichloroethene-reductive dehalogenase, gene not recorded (protein tetrachloroethene-reductive dehalogenase); cofactors: adenosylcobalamin
   enzyme: trichloroethene-reductive dehalogenase, gene not recorded (protein trichloroethene reductive dehalogenase); cofactors: Co2+; inhibited by 1-iodopropane (irreversible)
   enzyme: trichloroethene-reductive dehalogenase [Dehalococcoides mccartyi], encoded by tceA; located in plasma membrane (sensu Gram-positive Bacteria)
   enzyme: trichloroethene-reductive dehalogenase [Dehalobacter restrictus], encoded by pceA; located in plasma membrane (sensu Gram-positive Bacteria)
   enzyme: trichloroethene-reductive dehalogenase, encoded by pceC
3. cis-1,2-dichloroethene + a reduced unknown electron carrier => chloroethene + chloride + an oxidized unknown electron carrier + H+ (EC 1.21.99.M1)
   enzyme: cis-1,2-dichloroethene-reductive dehalogenase, gene not recorded (protein trichloroethene reductive dehalogenase)
   enzyme: cis-1,2-dichloroethene reductive dehalogenase activity [Dehalococcoides mccartyi], encoded by tceA; located in plasma membrane (sensu Gram-positive Bacteria)
4. chloroethene + a reduced unknown electron carrier => ethene + chloride + an oxidized unknown electron carrier + H+ (EC 1.21.99.M2)
   enzyme: vinyl chloride reductase, gene not recorded (protein vinyl chloride reductase catalytic subunit + vinyl chloride reductase membrane anchor subunit)
   enzyme: vinyl chloride reductase [Dehalococcoides sp. VS], encoded by vcrB, vcrA

Genes (5): pceA, pceC, tceA, vcrB, vcrA

This is the pathway tetrachloroethene degradation

Identifier: PCEDEG-PWY
Synonyms: PCE degradation; perchloroethene degradation
Pathway class: Chlorinated Compound Degradation
Expected taxonomic range: Bacteria
